MNXR148275: S-adenosyl-L-methionine:licodione 2'-O-methyltransferase

Reaction: S-adenosyl-L-homocysteine + 2'-O-methyllicodione + H(+) = S-adenosyl-L-methionine + licodione
Mass and charge balanced.
Compounds:
- S-adenosyl-L-homocysteine (MNXM1102167; chebi:57856), C14H20N6O5S, charge 0, SMILES NC1=NC=NC2=C1N=CN2[C@@H]1O[C@H](CSCC[C@H]([NH3+])C(=O)[O-])[C@@H](O)[C@H]1O
- 2'-O-methyllicodione (MNXM1371637; chebi:77642), C16H13O5, charge -1, SMILES COC1=C(C(=O)CC(=O)C2=CC=C([O-])C=C2)C=CC(O)=C1
- H(+) (MNXM1; mnx:PROTON), H, charge 1, SMILES [H+]
- S-adenosyl-L-methionine (MNXM1363767; chebi:59789), C15H23N6O5S, charge 1, SMILES C[S+](CC[C@H]([NH3+])C(=O)[O-])C[C@H]1O[C@@H](N2C=NC3=C2N=CN=C3N)[C@H](O)[C@@H]1O
- licodione (MNXM732885; chebi:77711), C15H11O5, charge -1, SMILES O=C(CC(=O)C1=C(O)C=C(O)C=C1)C1=CC=C([O-])C=C1
EC numbers: 2.1.1.65 (licodione 2'-O-methyltransferase)

The same reaction in each source database:
- KEGG R03623 (S-adenosyl-L-methionine:licodione 2'-O-methyltransferase): S-Adenosyl-L-methionine + Licodione <=> S-Adenosyl-L-homocysteine + 2'-O-Methyllicodione
- Rhea 18521: licodione + S-adenosyl-L-methionine = 2'-O-methyllicodione + S-adenosyl-L-homocysteine + H(+)
